A compound

## Properties
Formula: C22H20FN3OS
Exact mass: 393.1311
Mol weight: 393.4771

The compound described above: Tifluadom
KEGG compound C11797

## Comment
Same as: D02694

## Cross-references
CAS: 83386-35-0
PubChem: 13961
ChEBI: 9591
NIKKAJI: J33.075B
